MTAP (Homo sapiens): relations recorded in PathBank
Pathway Commons derived these pairs by rule from the database's reactions. Any PMIDs belong to those reactions, and may not test the pair.

MTAP catalyses a step that follows the step catalysed by FBP1; MAPK1; MAPK11; MAPK8; MINPP1; PPP1CA; PRKACB.